Combining Genome-Wide Association Mapping and Transcriptional Networks to Identify Novel Genes Controlling Glucosinolates in Arabidopsis thaliana
Combining Genome-Wide Association Mapping and Transcriptional Networks to Identify Novel Genes Controlling Glucosinolates in Arabidopsis thaliana . Eva K. F. Chan, et al. PLoS Biol. 2011 Aug;9(8):e1001125. PMC3156686, Figure 1

Arrows show the known and predicted steps for GSL biosynthesis with the gene name for each biochemical reaction within the arrow. For compounds that are undetected intermediates, chemical names only are provided. For detected compounds, both the structure and chemical name are provided. The position of known genetic loci controlling biosynthetic variation is shown in italics. (A) The pathway and genes responsible for the production of the core GSL structure from tryptophan (indolic GSL) and methionine (aliphatic GSL). (B) The chain elongation cycle for aliphatic GSL production. Each cycle of these reactions adds a single carbon to a 2-oxo-acid, which is then trans-aminated to generate homo-methionine for aliphatic GSL biosynthesis. The GSL.Elong QTL alters this cycle through variation at the MAM1, MAM2, and MAM3 genes that leads to differential GSL structure and content ,. (C) The enzymes and genetic loci controlling aliphatic GSL side chain modification within the Bay-0 × Sha RIL population. Side-chain modification is controlled by variation at the GSL.ALK QTL via cis-eQTL at the AOP2 and AOP3 genes. The Cvi and Sha accessions express AOP2 to produce alkenyl GSL. In contrast, the Ler and Bay-0 accessions express AOP3 to produce hydroxyl GSL. Col-0 is null for both AOP2 and AOP3, producing only the precursor methylsulfinyl GSL ,. The GSL.OX QTL appear to be controlled by cis-eQTL regulating flavin-monoxygenase enzymes (GS-OX1 to 5) that oxygenate a methylthio to methylsulfinyl GSL ,. The GSL.OH QTL is a cis-eQTL in the GS-OH gene which encodes the enzyme for the oxygenation reaction .

Text mining of the figure suggests these Homo sapiens genes: GSTA2, GSTZ1, GSTM3, GSTM1, GSTA1, GSTO1, F11, F9, PRDX6, GSTO2, GSTM2, GSTA5, GSTM4, F10, GSTT2B, GSTA4, GSTA3, GSTK1, SGTA, MAML1, MAML2, GSTT2, GSTM5, GSTP1
